4-sulfocatechol degradation

Organisms with evidence: Hydrogenophaga intermedia, Paraburkholderia phenoliruptrix, Cupriavidus pinatubonensis JMP134, Sphingobium indicum, Pseudomonas knackmussii, Corynebacterium glutamicum ATCC 13032, Rhizobium sp. MTP-10005, Rhodococcus jostii RHA1, Rhodococcus opacus, Pseudomonas sp. P51, Sphingobium chlorophenolicum
Source: MetaCyc
The source copy stores no step order; order and directions below are inferred from shared metabolites.

Reactions in order:
1. 4-sulfocatechol + oxygen => 2 H+ + 3-sulfomuconate (EC 1.13.11.3; RXN-9731)
   enzyme: 4-sulfocatechol dioxygenase [Hydrogenophaga intermedia], encoded by pcaG2 (Q93PS1) + pcaH2 (Q93PS2)
2. H+ + 3-sulfomuconate => 4-sulfomuconolactone (RXN-9732)
   enzyme: 3-sulfomuconate cycloisomerase [Hydrogenophaga intermedia], encoded by pcaB2 (Q2HNY9)
3. 4-sulfomuconolactone + H2O => 2-maleylacetate + sulfite + 2 H+ (EC 3.1.1.92; RXN-9733)
   enzyme: 4-sulfomuconolactone hydrolase [Hydrogenophaga intermedia], encoded by SLH (A6XIG6)
4. 2-maleylacetate + NAD(P)H + H+ => 3-oxoadipate + NAD(P)+ (EC 1.3.1.32; MALEYLACETATE-REDUCTASE-RXN)
   enzyme: maleylacetate reductase, encoded by pnpE (C1I208)
   enzyme: maleylacetate reductase [Burkholderia phenoliruptrix], encoded by tftE (Q45072)
   enzyme: 2-maleylacetate reductase [Ralstonia eutropha], encoded by tcpD (Q471H8)
   enzyme: maleylacetate reductase [Sphingobium japonicum], encoded by linF (SJA_C2-04820)
   enzyme: 2-maleylacetate reductase, encoded by clcE
   enzyme: maleylacetate reductase [Pseudomonas knackmussii], encoded by clcE (O30847)
   enzyme: maleylacetate reductase [Ralstonia eutropha], encoded by tfdFI (Reut_D6463)
   enzyme: maleylacetate reductase [Corynebacterium glutamicum], encoded by Cgl1159 (Q8NR93), Cgl3057 (Q8NL91)
   enzyme: maleylacetate reductase [Rhizobium sp. MTP-10005], encoded by graC (A1IIX4)
   enzyme: maleylacetate reductase [Rhodococcus jostii], encoded by tsdD (Q0SFL7)
   enzyme: maleylacetate reductase [Rhodococcus opacus], encoded by macA (O84992)
   enzyme: 2-maleylacetate reductase [Pseudomonas sp. P51], encoded by tcbF (P27101)
   enzyme: maleylacetate reductase [Sphingobium chlorophenolicum], encoded by pcpE (Q8KN40)
   enzyme: 2-maleylacetate reductase [Hydrogenophaga intermedia], encoded by MAR

Genes (18): pcaG2, pcaH2, pcaB2, SLH, pnpE, tftE, tcpD, linF, clcE, tfdFI, Cgl1159, graC, tsdD, macA, tcbF, pcpE, Cgl3057, MAR

Identifier: PWY-6041
Pathway class: Sulfoaromatic Compound Degradation
Expected taxonomic range: Bacteria
